Pathway figure: Immune Checkpoint Inhibitors Mediated Lymphocytic and Giant Cell Myocarditis: Uncovering Etiological Mechanisms
Paper: Immune Checkpoint Inhibitors Mediated Lymphocytic and Giant Cell Myocarditis: Uncovering Etiological Mechanisms. Rishi Rikhi, et al. Front Cardiovasc Med. 2021;8:721333. PMC8381278, F1
Text mining of the figure suggests these Homo sapiens genes: CD274, PDCD1, RPL17, HLA-C, TRBV20OR9-2, TRA, TRB, TRD, TRG, CD8A, CD8B, CTLA4

Caption: ICI Cell Signaling Pathway and Targets. Solid arrow depicts how binding of tumor cell PD-L1 to PD-1 or B7 to CTLA-4 leads to down-regulation of T-cell activity. Dotted arrow depicts how blocking of T-cell anergy receptor ligands (B7 and PD-L1) results in T cell activation and tumor killing.
